Carbaryl
Electrophorus electricus, Comparative Toxicogenomics Database, MeSH D012721

Carbaryl results in decreased activity of protein:
- ACHE (PMID 17590326)

Carbaryl results in increased carbamoylation of protein:
- ACHE (PMID 6849937)

Interactions in context:
- [Carbaryl results in increased carbamoylation of ACHE protein] inhibits the reaction [ACHE protein results in increased hydrolysis of Acetylthiocholine] (PMID 6849937)
